Pathway figure: Representative bioactive drimane-type sesquiterpenoids (DMTs)
Paper: Discovery and biosynthesis of bacterial drimane-type sesquiterpenoids from Streptomyces clavuligerus. Dongxu Zhang, et al. Beilstein J Org Chem. 2024;20(NA). PMC11035983, F1

Caption: (a) Representative bioactive drimane-type sesquiterpenoids (DMTs). (b) Reported biosynthetic pathways of DMTs from fungi
